Organism: Salinispora arenicola (strain CNS-205)

Sub-pathway: succinate from succinyl-CoA (ligase route)
Step 1 of 1: Succinate--CoA ligase [ADP-forming] subunit beta, gene sucC (Sare_4203), UniProt A8M469, EC 6.2.1.5
  succinyl-CoA + ADP + phosphate => succinate + ATP + CoA [RHEA:17661]
  succinyl-CoA + GDP + phosphate => GTP + succinate + CoA [RHEA:22120]
  Cofactors: Mg(2+)
  Evidence for the pathway: by sequence model

Pathway: tricarboxylic acid cycle (carbohydrate metabolism) in Salinispora arenicola (strain CNS-205).
